USP21 (Homo sapiens): relations recorded in PhosphoSitePlus

USP21 has its phosphorylation controlled by MAPK14 [PMID 28254948].